Map2k6 (mitogen-activated protein kinase kinase 6)
Rattus norvegicus, PhosphoSitePlus kinase-substrate dataset

Notation: residue and position, then seven residues on each side, with modifiable residues in lower case

Substrates (1):
- Mapk14 (mitogen activated protein kinase 14): T180 RHTDDEMtGyVATRW in Pkinase (in vivo, human kinase); Y182 TDDEMtGyVATRWYR in Pkinase (in vivo, human kinase)
